Pathway figure: Differential gene expression in PPAR signaling pathway
Paper: Integrative comparison of mRNA expression patterns in breast cancers from Caucasian and Asian Americans with implications for precision medicine. Yanxia Shi, et al. Cancer Res. ;77(2):423-433. PMC5243181, F1
Candidate Homo sapiens genes, from OCR of the figure and alias matching: HMGCS2, APOA1, PLTP, LPL, MMP1, UCP1, ILK, UBC, AQP7

Caption: Differential gene expression in PPAR signaling pathway. Green color indicates log2 fold changes of down-regulated genes in AS BRCA patients and red color indicates log2 fold changes of up-regulated genes in AS BRCA patients.
